# GKAP1
Type: protein
Organism: Homo sapiens
Identifier: Q5VSY0
Protein name: G kinase-anchoring protein 1

Curated causal relations that act on it:
1. Cullin 1-RBX1-Skp1 (complex: RBX1, SKP1, CUL1) destabilizes GKAP1 by polyubiquitination.
  Evidence (PMID 20389280; Homo sapiens, HEK-293 cell): Here, we identify the BTB-Kelch protein KLHL20 as a negative regulator of DAPK. KLHL20 binds DAPK and Cullin 3 (Cul3) via its Kelch-repeat domain and BTB domain, respectively. The KLHL20-Cul3-ROC1 E3 ligase complex promotes DAPK polyubiquitination, thereby inducing the proteasomal degradation of DAPK.
2. TRIM3 (Tripartite motif-containing protein 3) destabilizes GKAP1 by polyubiquitination.
  Evidence (PMID 20352094; Chlorocebus aethiops, COS-7 cell): Here we identify the RING finger-containing protein TRIM3 as a specific E3 ubiquitin ligase for the PSD scaffold GKAP/SAPAP1. Present in PSD fractions from rat brain, TRIM3 stimulates ubiquitination and proteasome-dependent degradation of GKAP, and induces the loss of GKAP and associated scaffold Shank1 from postsynaptic sites.
3. PRKG1 (cGMP-dependent protein kinase 1) acts, with unknown effect, on GKAP1 by phosphorylation at Ser106 (SNPVQKDsREENWQE).
  Evidence (PMID 10671526; Chlorocebus aethiops): Although both cGK-Ialpha and -Ibeta, but not cAMP-dependent protein kinase, phosphorylated GKAP42 in vitro, GKAP42 was a good substrate only for cGK-Ialpha in intact cells, suggesting that the association with kinase protein is required for the phosphorylation in vivo.